# (2,6dribHex1Ac3Ac)1 (2,6dribHex3Ac)1 (2,6dribHex3Ac4Ac)1
KEGG glycan G09769

## Properties
* Mass: 618.6
* Composition: (2,6dribHex1Ac3Ac)1 (2,6dribHex3Ac)1 (2,6dribHex3Ac4Ac)1
